MNXR194845: leucyl aminopeptidase

Reaction: L-leucine (MNXM1106761) + L-cysteine (MNXM738068) = Cys-Leu (MNXM16978) + H2O (WATER)
Mass and charge balanced.
Compounds:
- L-leucine (MNXM1106761; chebi:57427), C6H13NO2, charge 0, SMILES CC(C)C[C@H]([NH3+])C(=O)[O-]
- L-cysteine (MNXM738068; chebi:35235), C3H7NO2S, charge 0, SMILES [NH3+][C@@H](CS)C(=O)[O-]
- Cys-Leu (MNXM16978; sabiorkM:31519), C9H18N2O3S, charge 0, SMILES CC(C)CC(N=C(O)C(N)CS)C(=O)O
- H2O (WATER; mnx:WATER), H2O, charge 0, SMILES [H]O[H]
EC numbers: 3.4.11.1 (leucyl aminopeptidase)

The same reaction in each source database:
- SABIO-RK 15395: H2O + Cys-Leu = L-Leucine + L-Cysteine
